TJP1: pathway-derived functional interactions
Reactome functional interaction network. Organism: Homo sapiens.

- TJP1 inhibits (-) [inhibition, same complex, shared input] GJA1.
- TJP1 is acted on by [activation] CDH1, CTNNA1, CTNNB1, CTNND1.
- TJP1 is acted on by [catalysis] CASP3.
- TJP1 is functionally linked, without direction, to [same complex, shared input] KIRREL1, NPHS1, SRC, WWTR1.